Fatty acid metabolism in Ricinus communis (Castor bean)

Class: Lipid metabolism

Member: Stearoyl-[acyl-carrier-protein] 9-desaturase, chloroplastic, UniProt P22337, EC 1.14.19.2
  octadecanoyl-[ACP] + 2 reduced [2Fe-2S]-[ferredoxin] + O2 + 2 H(+) = (9Z)-octadecenoyl-[ACP] + 2 oxidized [2Fe-2S]-[ferredoxin] + 2 H2O [RHEA:11776] PMID:17088542, PMID:21930947
  Cofactors: Fe(2+)
  Location: Plastid, chloroplast. Plastid
  Function: Converts stearoyl-ACP to oleoyl-ACP by introduction of a cis double bond between carbons 9 and 10 of the acyl chain.
